Type: synthetic organic

Targets:
Plasmodium falciparum prolyl-tRNA synthetase (pIC50 7.7; plasmodium falciparum nf54; [3H]-hypoxanthine incorporation assay (72h); PMID 33929818)
Plasmodium falciparum prolyl-tRNA synthetase (pIC50 7.6; plasmodium falciparum dd2; [3H]-hypoxanthine incorporation assay (72h); PMID 33929818)
Plasmodium falciparum prolyl-tRNA synthetase (pIC50 7.7; plasmodium falciparum k1; [3H]-hypoxanthine incorporation assay (72h); PMID 33929818)
Plasmodium falciparum prolyl-tRNA synthetase [PRS] (pIC50 8.0; plasmodium falciparum 3d7; DAPI incorporation assay (72h); PMID 33929818)
Plasmodium falciparum prolyl-tRNA synthetase (pIC50 7.8; plasmodium falciparum tm90c2b; [3H]-hypoxanthine incorporation assay (72h); PMID 33929818)
Plasmodium falciparum prolyl-tRNA synthetase (pIC50 7.7; plasmodium falciparum 7g8; [3H]-hypoxanthine incorporation assay (72h); PMID 33929818)

Ligand: compound 1 [PMID: 33929818]